EC 2.5.1.30, heptaprenyl diphosphate synthase (SABIO-RK enzyme)
Other names: (2E,6E)-farnesyl-diphosphate:isopentenyl-diphosphate farnesyltranstransferase (adding 4 isopentenyl units); all-trans-heptaprenyl-diphosphate synthase; heptaprenyl pyrophosphate synthase; heptaprenyl pyrophosphate synthetase; HepPP synthase; HepPS; heptaprenylpyrophosphate synthetase
Class: Transferases > Transferring alkyl or aryl groups, other than methyl groups > Transferring alkyl or aryl groups, other than methyl groups

Reactions measured:
- Isopentenyl diphosphate + all-trans-Hexaprenyl diphosphate <-> Diphosphate + All-trans-Heptaprenyl diphosphate
- 4 Isopentenyl diphosphate + trans,trans-Farnesyl diphosphate <-> 4 Diphosphate + All-trans-Heptaprenyl diphosphate